Pathway figure: BCL6 represses CHEK1 and suppresses DNA damage pathways in normal and malignant B-cells
Paper: BCL6 represses CHEK1 and suppresses DNA damage pathways in normal and malignant B-cells. Stella M. Ranuncolo, et al. Blood Cells Mol Dis. ;41(1):95-99. PMC2723786, Figure 1
Automatic matches of the figure's words to Homo sapiens gene names (unchecked): CD40, ATR, CHEK1, IRF4, BCL6, ATM

Caption: BCL6 is expressed when B-cells enter the germinal center reaction. BCL6 can directly repress ATR, CHEK1 (shown herein), TP53 and CDKN1A, all of which form part of a sequential pathway that senses, transduces and triggers checkpoints in response to DNA damage. Repression of these genes facilitates clonal expansion and survival of B-cells in spite of their undergoing mutagenesis as a consequence of class switch recombination and somatic hypermutation. B-cells in turn can overcome this effect through several pathways. Increasing levels of genotoxic stress can degrade BCL6 through the actions of ATM, and CD40 signaling through NFkB can rapidly overcome BCL6 mediated transcriptional repression by disrupting its interaction with N-CoR corepressor, and can transcriptionally downregulate BCL6 through induction of the IRF4 transcription factor, which represses the BCL6 locus.
